EC 4.1.1.86: diaminobutyrate decarboxylase (BRENDA) (part 1 of 2)
Reaction: L-2,4-diaminobutanoate = propane-1,3-diamine + CO2
Class: Lyases > Carbon-carbon lyases > Carboxy-lyases
Synonyms: DABA aminotransferase/decarboxylase, DABA AT, DABA AT/DC, DABA DC, DABA decarboxylase, DABA-DC, L-2,4-diaminobutyrate aminotransferase/decarboxylase, L-2,4-diaminobutyrate decarboxylase, L-2,4-diaminobutyrate:2-ketoglutarate 4-aminotransferase, L-2,4-diaminobutyric acid decarboxylase, More
BRENDA pathways: lysine metabolism; polyamine pathway; threonine metabolism
KEGG pathways: Arginine and proline metabolism; Biosynthesis of secondary metabolites; Glutathione metabolism; Glycine, serine and threonine metabolism; Lysine degradation; Microbial metabolism in diverse environments; Tropane, piperidine and pyridine alkaloid biosynthesis
MetaCyc pathways: L-lysine degradation I; L-lysine degradation X; aminopropylcadaverine biosynthesis; baumannoferrin biosynthesis; bisucaberin biosynthesis; cadaverine biosynthesis; desferrioxamine B biosynthesis; desferrioxamine E biosynthesis; ectoine biosynthesis; ectoine degradation; lupanine biosynthesis; norspermidine biosynthesis; putrescine biosynthesis III; pyoverdine I biosynthesis; rhizobactin 1021 biosynthesis; superpathway of ornithine degradation

Protein in Klebsiella aerogenes: strain ATCC 13048 [Yamamoto 1996]; Q9S0P8 (gene ddc) [Yamamoto 2000]; studied in [Nakao 1990]
Natural substrates and products in Klebsiella aerogenes: L-2,4-diaminobutanoate -> propane-1,3-diamine + CO2 [Yamamoto 1996, Yamamoto 2000]; L-2,4-diaminobutanoate -> propane-1,3-diamine + CO2 (the enzyme is involved in polyamine biosynthesis) [Nakao 1990]
Substrates and products in Klebsiella aerogenes: L-2,4-diaminobutanoate -> propane-1,3-diamine + CO2 [Nakao 1990]
Cofactors in Klebsiella aerogenes: pyridoxal 5'-phosphate [Yamamoto 1996]; pyridoxal 5'-phosphate (binds to Lys307) [Yamamoto 2000]; pyridoxal 5'-phosphate (absolutely required for activity, highly activating in pesence of 20 mM Mg2+) [Nakao 1990]
Metals and ions in Klebsiella aerogenes: Ca2+ (about 65% of the activity with Mg2+) [Yamamoto 1996]; Mg2+ (required, activates 7fold at 10 mM) [Yamamoto 1996]; Sr2+ (about 65% of the activity with Mg2+) [Yamamoto 1996]; Ca2+ (activates 14fold at 20 mM) [Nakao 1990]; Cu2+ (activates 7fold at 20 mM) [Nakao 1990]; Mg2+ (required, activates 20fold at 20 mM, enhances activation by PLP) [Nakao 1990]; Mn2+ (activates 5fold at 20 mM) [Nakao 1990]; Zn2+ (activates 3fold at 20 mM) [Nakao 1990]
Activators (+) in Klebsiella aerogenes: no activation by ATP or GTP [Yamamoto 1996]; DTT (activates 8fold at 5-7 mM) [Nakao 1990]
Inhibitors (-) in Klebsiella aerogenes: Co2+ [Yamamoto 1996]; Mn2+ [Yamamoto 1996]; Ni2+ [Yamamoto 1996]; Zn2+ [Yamamoto 1996]; carboxymethoxylamine (PLP-dependent inhibitor, 42% inhibition at 0.5 mM, 65% inhibition at 1 mM) [Nakao 1990]
KM in Klebsiella aerogenes: 0.3 mM for Mg2+ (pH 8.0, 37°C) [Yamamoto 1996]; 1.07 mM for L-2,4-diaminobutanoate (pH 8.0, 37°C) [Yamamoto 1996]; 0.32 mM for L-2,4-diaminobutanoate (pH 8.3, 37°C) [Nakao 1990]
Specific activity in Klebsiella aerogenes: 0.005 µmol/min/mg (enzyme in cell extract) [Yamamoto 1996]; 11.8 µmol/min/mg (purified enzyme) [Yamamoto 1996]; 1.2 µmol/min/mg (partially purified enzyme) [Nakao 1990]
Variants in Klebsiella aerogenes: K198R (site-directed mutagenesis, mutant shows 96% of the wild-type activity) [Yamamoto 2000]; K307R (site-directed mutagenesis, mutant is catalytically inactive and shows slightly reduced molecular weight compared to the wild-type enzyme due to lacking pyridoxal 5'-phosphate) [Yamamoto 2000]
Subunits in Klebsiella aerogenes: dimer (2 * 51000, SDS-PAGE) [Yamamoto 1996]; x * 53659, DNA sequence calculation [Yamamoto 2000]
Molecular weight in Klebsiella aerogenes: 51000 Da (2 * 51000, SDS-PAGE) [Yamamoto 1996]; 100000 Da (gel filtration) [Yamamoto 1996]; 53659 Da (x * 53659, DNA sequence calculation) [Yamamoto 2000]
pH optimum in Klebsiella aerogenes: 8-8.2 [Yamamoto 1996]; 7.8-8 [Nakao 1990]
pH range in Klebsiella aerogenes: 7.2-8.2 (narrow pH range, the enzyme is almost inactive at pH 7.0) [Yamamoto 1996]; 6-9 (43% of maximal activity at pH 7.3, 60% at pH 9.0) [Nakao 1990]
Temperature optimum in Klebsiella aerogenes: 37-40 °C [Yamamoto 1996]; 37 °C (assay at) [Nakao 1990]
pH stability in Klebsiella aerogenes: 6.5-7.5 (stable for 12 h at 4°C in 20 mM potassium phosphate) [Yamamoto 1996]
Thermal stability in Klebsiella aerogenes: 40 °C (stable up to, purified enzyme) [Yamamoto 1996]; 50 °C (above, rapid inactivation) [Yamamoto 1996]
Stability in Klebsiella aerogenes: freezing and thawing of purified enzyme causes severe loss of activity [Yamamoto 1996]
Storage in Klebsiella aerogenes: 1°C, purified enzyme, 20 mM potassium phosphate, pH 7.5, 0.04 mM pyridoxal 5'-phosphate, and 0.02% NaN3, 2 weeks without loss of activity [Yamamoto 1996]
Cloning in Klebsiella aerogenes: gene ddc, DNA and amino acid sequence determination and analysis, restriction mapping, expression in Escherichia coli strain HB101 [Yamamoto 2000]
Purification in Klebsiella aerogenes: native enzyme 1750fold to homogeneity by two steps of ion exchange chromatography, gel filtration, hydroxyapatite chromatography, and another two steps of ion exchange chromatography [Yamamoto 1996]; native enzyme 360fold [Nakao 1990]
Names used in Klebsiella aerogenes: DABA DC [Yamamoto 1996, Yamamoto 2000]; L-2,4-diaminobutyrate decarboxylase [Yamamoto 1996, Yamamoto 2000]; DABA-DC [Nakao 1990]; L-2,4-diaminobutyric acid decarboxylase [Nakao 1990]

Protein in Vibrio alginolyticus: ATCC17749 [Yamamoto 1986]; studied in [Nakao 1989]
Natural substrates and products in Vibrio alginolyticus: L-2,4-diaminobutanoate -> propane-1,3-diamine + CO2 [Yamamoto 1986]; L-2,4-diaminobutanoate -> propane-1,3-diamine + CO2 (propane-1,3-diamine is a precursor for norspermidine, the enzyme is involved in biosynthesis of norspermidine) [Nakao 1989]
Substrates and products in Vibrio alginolyticus: DL-2,4-diaminobutanoate -> propane-1,3-diamine + CO2 [Yamamoto 1986]; L-2,4-diaminobutanoate -> propane-1,3-diamine + CO2 (stereospecific reaction, no activity with the D-isomer; product: product identification) [Yamamoto 1986]; L-2,4-diaminobutanoate -> propane-1,3-diamine + CO2 [Nakao 1989]; no activity with 2,3-diaminopropionate, ornithine, lysine, or arginine [Nakao 1989]
Cofactors in Vibrio alginolyticus: pyridoxal 5'-phosphate [Yamamoto 1986]; pyridoxal 5'-phosphate (required, depletion leads to over 25% irreversible loss of activity) [Nakao 1989]
Metals and ions in Vibrio alginolyticus: Mg2+ (30% activation at 20 mM) [Yamamoto 1986]; enzyme is not affected by Ca2+ [Yamamoto 1986]; Mg2+ (stimulates 30% at 20 mM) [Nakao 1989]
Activators (+) in Vibrio alginolyticus: L-2,4-diaminobutanoate induces enzyme expression [Nakao 1989]
Inhibitors (-) in Vibrio alginolyticus: Co2+ (highly inhibitory at 20 mM) [Yamamoto 1986]; Cu2+ (highly inhibitory at 20 mM) [Yamamoto 1986]; Fe2+ (highly inhibitory at 20 mM) [Yamamoto 1986]; Mn2+ (highly inhibitory at 20 mM) [Yamamoto 1986]; no inhibition by N-ethylmaleimide at up to 20 mM [Yamamoto 1986]; Pb2+ (highly inhibitory at 20 mM) [Yamamoto 1986]; Sn2+ (highly inhibitory at 20 mM) [Yamamoto 1986]; Zn2+ (highly inhibitory at 20 mM) [Yamamoto 1986]; Ag+ (over 90% inhibition at 1 mM) [Nakao 1989]; Ca2+ (10% inhibition at 1 mM) [Nakao 1989]; Fe2+ (over 90% inhibition at 1 mM) [Nakao 1989]; Hg2+ (over 90% inhibition at 1 mM) [Nakao 1989]; the enzyme is not affected by GTP, ATP, DTT, Na+ or K+ [Nakao 1989]; propane-1,3-diamine (product inhibition, about 50% at 5 mM) [Nakao 1989]; Zn2+ (over 90% inhibition at 1 mM) [Nakao 1989]
KM in Vibrio alginolyticus: 0.13 mM for L-2,4-diaminobutanoate (pH 8.3, 37°C) [Yamamoto 1986]; 0.3 mM for DL-2,4-diaminobutanoate (pH 8.3, 37°C) [Yamamoto 1986]; 0.0056 mM for pyridoxal 5'-phosphate (pH 8.3, 37°C) [Nakao 1989]; 0.081 mM for L-2,4-diaminobutanoate (pH 8.3, 37°C) [Nakao 1989]
Specific activity in Vibrio alginolyticus: 29.5 µmol/min/mg (partially purified enzyme) [Yamamoto 1986]; 4.21 µmol/min/mg (purified enzyme) [Nakao 1989]
Subunits in Vibrio alginolyticus: tetramer (4 * 109000, SDS-PAGE) [Nakao 1989]
Molecular weight in Vibrio alginolyticus: 109000 Da (4 * 109000, SDS-PAGE) [Nakao 1989]; 450000 Da (gel filtration) [Nakao 1989]
pH optimum in Vibrio alginolyticus: 8-8.5 [Yamamoto 1986]; 7.5-8.8 (broad optimum) [Nakao 1989]
pH range in Vibrio alginolyticus: 5.8-10 (about half maximal activity at pH 6.5 and pH 9.3) [Nakao 1989]
Temperature optimum in Vibrio alginolyticus: 45 °C [Yamamoto 1986]
pI in Vibrio alginolyticus: 6.8 (isoelectric focusing) [Nakao 1989]
Thermal stability in Vibrio alginolyticus: 37 °C (completely stable for up to 90 min) [Yamamoto 1986]; 45 °C (loss of 18% and 55% after 30 min and 2 h, respectively) [Yamamoto 1986]
Stability in Vibrio alginolyticus: bovine serum albumin stabilizes at below 0.1 mg/ml [Yamamoto 1986]; freezing and thawing of the purified enzyme causes almost complete loss of activity [Nakao 1989]; pyridoxal 5'-phosphate is required for stability during storage [Nakao 1989]
Storage in Vibrio alginolyticus: 4°C, purified enzyme, pH 7.5, in presence of pyridoxal 5'-phosphate and NaN3, 3 weeks, stable [Nakao 1989]
Purification in Vibrio alginolyticus: native enzyme 22.7fold by ammonium sulfate fractionation and anion exchange chromatography [Yamamoto 1986]; 3660fold to homogeneity by ammonium sulfate fractionation, gel filtration, and two steps of ion exchange chromatography [Nakao 1989]
Names used in Vibrio alginolyticus: DABA decarboxylase [Yamamoto 1986, Nakao 1989]; L-2,4-diaminobutyric acid decarboxylase [Yamamoto 1986, Nakao 1989]

Protein in Acinetobacter calcoaceticus: studied in [Yamamoto 1995]; strains ATCC23055 and IFO12552 [Yamamoto 1991]; N-terminal amino acid sequence; strain ATCC23055 [Yamamoto 1992]
Natural substrates and products in Acinetobacter calcoaceticus: L-2,4-diaminobutanoate -> propane-1,3-diamine + CO2 [Yamamoto 1995, Yamamoto 1991, Yamamoto 1992]
Substrates and products in Acinetobacter calcoaceticus: L-2,4-diaminobutanoate -> propane-1,3-diamine + CO2 (product: GC-MS product identification) [Yamamoto 1991]; L-2,4-diaminobutanoate -> propane-1,3-diamine + CO2 (specific for) [Yamamoto 1992]; no activity with 4-N-acetyl-L-2,4-diaminobutanoate, L-2,3-diaminopropionate, L-ornithine, and L-lysine [Yamamoto 1992]
Cofactors in Acinetobacter calcoaceticus: pyridoxal 5'-phosphate [Yamamoto 1995]; pyridoxal 5'-phosphate (maximal activity at 0.1 mM PLP) [Yamamoto 1991]; pyridoxal 5'-phosphate (maximal activity at 0.1 mM PLP, depletion leads to irreversible loss of 70% activity) [Yamamoto 1992]
Metals and ions in Acinetobacter calcoaceticus: Mg2+ [Yamamoto 1991]; Ca2+ (activates, preferred divalent cation) [Yamamoto 1992]; Mg2+ (activates) [Yamamoto 1992]; no effect by Na+ and K+ [Yamamoto 1992]; Sr2+ (activates) [Yamamoto 1992]
Activators (+) in Acinetobacter calcoaceticus: L-2,4-diaminobutanoate induces enzyme expression [Yamamoto 1991]
Inhibitors (-) in Acinetobacter calcoaceticus: carboxymethoxylamine (PLP-dependent inhibitor, 42% inhibition at 0.5 mM, 78% inhibition at 1 mM) [Yamamoto 1991]; Co2+ [Yamamoto 1992]; Mn2+ [Yamamoto 1992]; Ni2+ [Yamamoto 1992]; Zn2+ [Yamamoto 1992]
KM in Acinetobacter calcoaceticus: 0.91 mM for L-2,4-diaminobutanoate (pH 8.5, 37°C) [Yamamoto 1991]; 1.51 mM for L-2,4-diaminobutanoate (pH 8.5, 37°C) [Yamamoto 1992]
Specific activity in Acinetobacter calcoaceticus: 0.0058 µmol/min/mg [Yamamoto 1995]; 0.76 µmol/min/mg (partially purified enzyme) [Yamamoto 1991]; 17.2 µmol/min/mg (purified enzyme) [Yamamoto 1992]
Subunits in Acinetobacter calcoaceticus: x * 53000, approximately, SDS-PAGE [Yamamoto 1995]; dimer (2 * 53000, SDS-PAGE) [Yamamoto 1992]
Molecular weight in Acinetobacter calcoaceticus: 53000 Da (x * 53000, approximately, SDS-PAGE) [Yamamoto 1995]; 53000 Da (2 * 53000, SDS-PAGE) [Yamamoto 1992]; 108000 Da (gel filtration) [Yamamoto 1992]
pH optimum in Acinetobacter calcoaceticus: 8.5 (assay at) [Yamamoto 1995, Yamamoto 1991]; 8.5-8.8 [Yamamoto 1992]
pH range in Acinetobacter calcoaceticus: 7.8-9.3 (half maximal activity at pH 7.8 and pH 9.3) [Yamamoto 1992]
Temperature optimum in Acinetobacter calcoaceticus: 37 °C (assay at) [Yamamoto 1995, Yamamoto 1991]; 45 °C [Yamamoto 1992]
pI in Acinetobacter calcoaceticus: 5 (isoelectric focusing) [Yamamoto 1992]
Thermal stability in Acinetobacter calcoaceticus: 40 °C (purified enzyme, stable for more than 15 min at pH 8.5) [Yamamoto 1992]
Purification in Acinetobacter calcoaceticus: native enzyme 168fold by ammonium sulfate fractionation, ion exchange chromatography, and gel filtration [Yamamoto 1991]; native enzyme 2150fold to homogeneity by ammonium sulfate fractionation, two steps of ion exchange chromatography, and two steps of gel filtration [Yamamoto 1992]
Names used in Acinetobacter calcoaceticus: DABA DC [Yamamoto 1995, Yamamoto 1992]; L-2,4-diaminobutyrate decarboxylase [Yamamoto 1995, Yamamoto 1991, Yamamoto 1992]; DABA decarboxylase [Yamamoto 1991, Yamamoto 1992]

Protein in Acinetobacter baumannii: dat (P56744) (strain ATCC 19606, gene dat) [Ikai 1997]; ddc (Q43908) [Ikai 1996]; strain ATCC19606 [Yamamoto 1995, Ikai 1994]
Natural substrates and products in Acinetobacter baumannii: L-2,4-diaminobutanoate -> propane-1,3-diamine + CO2 [Ikai 1997, Yamamoto 1995, Ikai 1994]
Substrates and products in Acinetobacter baumannii: 4-aminobutanoate -> propylamine + CO2 [Ikai 1997]; L-2,4-diaminobutanoate + 2-oxoglutarate <=> L-aspartic beta-semialdehyde + L-glutamic acid (the enzyme is highly specific for 2-oxoglutarate) [Ikai 1997]; L-lysine -> 1,5-diaminopentane + CO2 [Ikai 1997]; L-ornithine -> 1,4-diaminobutane + CO2 (low activity) [Ikai 1997]; substrate specificity of the purified recombinant enzyme, L-2,3-diaminopropionic acid is a poor substrate [Ikai 1997]
Cofactors in Acinetobacter baumannii: pyridoxal 5'-phosphate [Ikai 1997, Yamamoto 1995, Ikai 1994]
Specific activity in Acinetobacter baumannii: DABA AT activity compared to other Acinetobacter strains [Ikai 1997]; 0.0089 µmol/min/mg [Yamamoto 1995]; 0.012 µmol/min/mg (recombinant enzyme in Escherichia coli) [Ikai 1994]
Subunits in Acinetobacter baumannii: x * 47423, DNA sequence calculation [Ikai 1997]; x * 53000, recombinant enzyme, SDS-PAGE [Ikai 1996, Ikai 1994]; x * 53000, approximately, SDS-PAGE [Yamamoto 1995]
Molecular weight in Acinetobacter baumannii: 47423 Da (x * 47423, DNA sequence calculation) [Ikai 1997]; 53000 Da (x * 53000, recombinant enzyme, SDS-PAGE) [Ikai 1996, Ikai 1994]; 53000 Da (x * 53000, approximately, SDS-PAGE) [Yamamoto 1995]
pH optimum in Acinetobacter baumannii: 8.5 (assay at) [Ikai 1997, Yamamoto 1995]
Temperature optimum in Acinetobacter baumannii: 37 °C (assay at) [Ikai 1997, Yamamoto 1995, Ikai 1994]; maximal growth temperature of the organism is 44°C [Yamamoto 1995]
pI in Acinetobacter baumannii: 5.2 (amino acid sequence calculation) [Ikai 1996]
Cloning in Acinetobacter baumannii: gene dat, DNA and amino acid sequence determination and analysis, overexpression in Escherichia coli strain HB101 [Ikai 1997]; DNA and amino acid sequence determination and analysis, expression in Escherichia coli strain HB101 [Ikai 1996]; DNA sequence determination and analysis, promoter determination, restriction mapping, functional expression in Escherichia coli strain XL1-Blue [Ikai 1994]
Purification in Acinetobacter baumannii: recombinant enzyme from Escherichia coli strain HB101 to homogeneity by ammonium sulfate fractionation, ion exchange chromatography, gel filtration, and hydroxylapatite chromatography [Ikai 1997]; recombinant enzyme from Escherichia coli strain HB101 [Ikai 1996]
Names used in Acinetobacter baumannii: DABA AT [Ikai 1997]; L-2,4-diaminobutyrate:2-ketoglutarate 4-aminotransferase [Ikai 1997]; the enzyme belongs to the subgroup II of the aminotransferases [Ikai 1997]; DABA DC [Ikai 1996, Yamamoto 1995, Ikai 1994]; L-2,4-diaminobutyrate decarboxylase [Ikai 1996, Yamamoto 1995, Ikai 1994]

Protein in Serratia marcescens: strain ATCC 13880 [Yamamoto 1996]
Natural substrates and products in Serratia marcescens: L-2,4-diaminobutanoate -> propane-1,3-diamine + CO2 [Yamamoto 1996]
Cofactors in Serratia marcescens: pyridoxal 5'-phosphate [Yamamoto 1996]
Metals and ions in Serratia marcescens: Ca2+ (about 65% of the activity with Mg2+) [Yamamoto 1996]; Mg2+ (required, activates 17fold at 10 mM) [Yamamoto 1996]; Sr2+ (about 65% of the activity with Mg2+) [Yamamoto 1996]
Activators (+) in Serratia marcescens: no activation by ATP or GTP [Yamamoto 1996]
Inhibitors (-) in Serratia marcescens: Co2+ [Yamamoto 1996]; Mn2+ [Yamamoto 1996]; Ni2+ [Yamamoto 1996]; Zn2+ [Yamamoto 1996]
KM in Serratia marcescens: 0.32 mM for L-2,4-diaminobutanoate (pH 8.0, 37°C) [Yamamoto 1996]; 1.2 mM for Mg2+ (pH 8.0, 37°C) [Yamamoto 1996]
Specific activity in Serratia marcescens: 0.0051 µmol/min/mg (enzyme in cell extract) [Yamamoto 1996]; 3.9 µmol/min/mg (purified enzyme) [Yamamoto 1996]
Subunits in Serratia marcescens: dimer (2 * 51000, SDS-PAGE) [Yamamoto 1996]
Molecular weight in Serratia marcescens: 51000 Da (2 * 51000, SDS-PAGE) [Yamamoto 1996]; 100000 Da (gel filtration) [Yamamoto 1996]
pH optimum in Serratia marcescens: 8-8.2 [Yamamoto 1996]
pH range in Serratia marcescens: 7.2-8.2 (narrow pH range, the enzyme is almost inactive at pH 7.0) [Yamamoto 1996]
Temperature optimum in Serratia marcescens: 37-40 °C [Yamamoto 1996]
pH stability in Serratia marcescens: 6.5-7.5 (stable for 12 h at 4°C in 20 mM potassium phosphate) [Yamamoto 1996]
Thermal stability in Serratia marcescens: 40 °C (stable up to, purified enzyme) [Yamamoto 1996]; 50 °C (above, rapid inactivation) [Yamamoto 1996]
Stability in Serratia marcescens: freezing and thawing of purified enzyme causes severe loss of activity [Yamamoto 1996]
Storage in Serratia marcescens: 1°C, purified enzyme, 20 mM potassium phosphate, pH 7.5, 0.04 mM pyridoxal 5'-phosphate, and 0.02% NaN3, loss of 65% activity within 1 week [Yamamoto 1996]
Purification in Serratia marcescens: native enzyme 886fold to homogeneity by two steps of ion exchange chromatography, gel filtration, hydroxyapatite chromatography, and another two steps of ion exchange chromatography [Yamamoto 1996]
Names used in Serratia marcescens: DABA DC [Yamamoto 1996]; L-2,4-diaminobutyrate decarboxylase [Yamamoto 1996]

Protein in Vibrio cholerae serotype O1: Non-O1 [Yamamoto 1986]; El Tor strain [Lee 2009]
Natural substrates and products in Vibrio cholerae serotype O1: L-2,4-diaminobutanoate -> propane-1,3-diamine + CO2 [Yamamoto 1986]
Substrates and products in Vibrio cholerae serotype O1: L-2,4-diaminobutyrate -> ? + CO2 (DABA AT/DC fusion protein exhibits a preference for L-2,4-diaminobutyrate over L-ornithine by 1000fold) [Lee 2009]; L-ornithine -> 1,4-diaminobutane + CO2 (Kcat/Km is 1000fold lower than with L-2,4-diaminobutyrate) [Lee 2009]
Cofactors in Vibrio cholerae serotype O1: pyridoxal 5'-phosphate [Yamamoto 1986]
Metals and ions in Vibrio cholerae serotype O1: Mg2+ [Yamamoto 1986]
KM in Vibrio cholerae serotype O1: 0.17 mM for L-2,4-diaminobutyrate (DABA AT/DC fusion protein) [Lee 2009]; 11.1 mM for L-ornithine (DABA AT/DC fusion protein) [Lee 2009]
kcat in Vibrio cholerae serotype O1: 0.54 s-1 for L-ornithine (DABA AT/DC fusion protein) [Lee 2009]; 8.3 s-1 for L-2,4-diaminobutyrate (DABA AT//DC fusion protein) [Lee 2009]
kcat/KM in Vibrio cholerae serotype O1: 0.049 mM-1 s-1 for L-ornithine (DABA AT/DC fusion protein) [Lee 2009]; 49 mM-1 s-1 for L-2,4-diaminobutyrate (DABA AT/DC fusion protein) [Lee 2009]
Specific activity in Vibrio cholerae serotype O1: 0.00071 µmol/min/mg (cell extract) [Yamamoto 1986]
Function in Vibrio cholerae serotype O1: physiological function (the DABA AT/DC fusion protein is responsible for diaminopropane production) [Lee 2009]
pH optimum in Vibrio cholerae serotype O1: 8.3 (assay at) [Yamamoto 1986]
Temperature optimum in Vibrio cholerae serotype O1: 37 °C (assay at) [Yamamoto 1986]
Cloning in Vibrio cholerae serotype O1: fusion protein DABA AT/DC cloned into pET28 vector, expressed in Escherichia coli BL21(DE3) [Lee 2009]
Purification in Vibrio cholerae serotype O1: DABA AT/DC affinity-purified [Lee 2009]
Names used in Vibrio cholerae serotype O1: DABA decarboxylase [Yamamoto 1986]; L-2,4-diaminobutyric acid decarboxylase [Yamamoto 1986]; DABA aminotransferase/decarboxylase [Lee 2009]; DABA AT/DC [Lee 2009]; L-2,4-diaminobutyrate aminotransferase/decarboxylase [Lee 2009]

Protein in Trichormus variabilis: Ava_2838 (Q3M985) [Burrell 2012]
Natural substrates and products in Trichormus variabilis: L-2,4-diaminobutanoate -> propane-1,3-diamine + CO2 [Burrell 2012]
Substrates and products in Trichormus variabilis: L-lysine -> 1,5-diaminopentane + CO2 (the catalytic efficiency of the enzyme is 24fold higher with L-2,4-diaminobutanoate than with L-lysine) [Burrell 2012]
KM in Trichormus variabilis: 0.3 mM for L-lysine (at pH 7.5 and 30°C) [Burrell 2012]; 0.54 mM for L-2,4-diaminobutanoate (at pH 7.5 and 30°C) [Burrell 2012]
kcat in Trichormus variabilis: 0.008 s-1 for L-lysine (at pH 7.5 and 30°C) [Burrell 2012]; 0.34 s-1 for L-2,4-diaminobutanoate (at pH 7.5 and 30°C) [Burrell 2012]
kcat/KM in Trichormus variabilis: 26 mM-1 s-1 for L-lysine (at pH 7.5 and 30°C) [Burrell 2012]; 630 mM-1 s-1 for L-2,4-diaminobutanoate (at pH 7.5 and 30°C) [Burrell 2012]
Purification in Trichormus variabilis: HiTrap chelating column chromatography, and gel filtration [Burrell 2012]
Names used in Trichormus variabilis: DABA DC [Burrell 2012]; L-2,4-diaminobutyrate decarboxylase [Burrell 2012]

Protein in Salinivibrio costicola: studied in [Yamamoto 1986]
Natural substrates and products in Salinivibrio costicola: L-2,4-diaminobutanoate -> propane-1,3-diamine + CO2 [Yamamoto 1986]
Cofactors in Salinivibrio costicola: pyridoxal 5'-phosphate [Yamamoto 1986]
Metals and ions in Salinivibrio costicola: Mg2+ [Yamamoto 1986]
Specific activity in Salinivibrio costicola: 0.0014 µmol/min/mg (cell extract) [Yamamoto 1986]
pH optimum in Salinivibrio costicola: 8.3 (assay at) [Yamamoto 1986]
Temperature optimum in Salinivibrio costicola: 37 °C (assay at) [Yamamoto 1986]
Names used in Salinivibrio costicola: DABA decarboxylase [Yamamoto 1986]; L-2,4-diaminobutyric acid decarboxylase [Yamamoto 1986]

Protein in Vibrio anguillarum: studied in [Yamamoto 1986]
Natural substrates and products in Vibrio anguillarum: L-2,4-diaminobutanoate -> propane-1,3-diamine + CO2 [Yamamoto 1986]
Cofactors in Vibrio anguillarum: pyridoxal 5'-phosphate [Yamamoto 1986]
Metals and ions in Vibrio anguillarum: Mg2+ [Yamamoto 1986]
Specific activity in Vibrio anguillarum: 0.00036 µmol/min/mg (cell extract) [Yamamoto 1986]
pH optimum in Vibrio anguillarum: 8.3 (assay at) [Yamamoto 1986]
Temperature optimum in Vibrio anguillarum: 37 °C (assay at) [Yamamoto 1986]
Names used in Vibrio anguillarum: DABA decarboxylase [Yamamoto 1986]; L-2,4-diaminobutyric acid decarboxylase [Yamamoto 1986]

Protein in Vibrio proteolyticus: strain ATCC15338 [Yamamoto 1986]
Natural substrates and products in Vibrio proteolyticus: L-2,4-diaminobutanoate -> propane-1,3-diamine + CO2 [Yamamoto 1986]
Cofactors in Vibrio proteolyticus: pyridoxal 5'-phosphate [Yamamoto 1986]
Metals and ions in Vibrio proteolyticus: Mg2+ [Yamamoto 1986]
Specific activity in Vibrio proteolyticus: 0.0011 µmol/min/mg (cell extract) [Yamamoto 1986]
pH optimum in Vibrio proteolyticus: 8.3 (assay at) [Yamamoto 1986]
Temperature optimum in Vibrio proteolyticus: 37 °C (assay at) [Yamamoto 1986]
Names used in Vibrio proteolyticus: DABA decarboxylase [Yamamoto 1986]; L-2,4-diaminobutyric acid decarboxylase [Yamamoto 1986]

Protein in Citrobacter freundii: strain ATCC 8090 [Yamamoto 1996]
Natural substrates and products in Citrobacter freundii: L-2,4-diaminobutanoate -> propane-1,3-diamine + CO2 [Yamamoto 1996]
Cofactors in Citrobacter freundii: pyridoxal 5'-phosphate [Yamamoto 1996]
Specific activity in Citrobacter freundii: 0.0022 µmol/min/mg (enzyme in cell extract) [Yamamoto 1996]
Names used in Citrobacter freundii: DABA DC [Yamamoto 1996]; L-2,4-diaminobutyrate decarboxylase [Yamamoto 1996]

Protein in Enterobacter cloacae: strain ATCC 13047 [Yamamoto 1996]
Natural substrates and products in Enterobacter cloacae: L-2,4-diaminobutanoate -> propane-1,3-diamine + CO2 [Yamamoto 1996]
Cofactors in Enterobacter cloacae: pyridoxal 5'-phosphate [Yamamoto 1996]
Specific activity in Enterobacter cloacae: 0.0052 µmol/min/mg (enzyme in cell extract) [Yamamoto 1996]
Names used in Enterobacter cloacae: DABA DC [Yamamoto 1996]; L-2,4-diaminobutyrate decarboxylase [Yamamoto 1996]

Protein in Klebsiella oxytoca: strain ATCC 13182 [Yamamoto 1996]
Natural substrates and products in Klebsiella oxytoca: L-2,4-diaminobutanoate -> propane-1,3-diamine + CO2 [Yamamoto 1996]
Cofactors in Klebsiella oxytoca: pyridoxal 5'-phosphate [Yamamoto 1996]
Specific activity in Klebsiella oxytoca: 0.0042 µmol/min/mg (enzyme in cell extract) [Yamamoto 1996]
Names used in Klebsiella oxytoca: DABA DC [Yamamoto 1996]; L-2,4-diaminobutyrate decarboxylase [Yamamoto 1996]

Protein in Klebsiella pneumoniae: strain ATCC 13882 [Yamamoto 1996]
Natural substrates and products in Klebsiella pneumoniae: L-2,4-diaminobutanoate -> propane-1,3-diamine + CO2 [Yamamoto 1996]
Cofactors in Klebsiella pneumoniae: pyridoxal 5'-phosphate [Yamamoto 1996]
Specific activity in Klebsiella pneumoniae: 0.0071 µmol/min/mg (enzyme in cell extract) [Yamamoto 1996]
Names used in Klebsiella pneumoniae: DABA DC [Yamamoto 1996]; L-2,4-diaminobutyrate decarboxylase [Yamamoto 1996]

Protein in Pantoea agglomerans: strain ATCC 27155 [Yamamoto 1996]
Natural substrates and products in Pantoea agglomerans: L-2,4-diaminobutanoate -> propane-1,3-diamine + CO2 [Yamamoto 1996]
Cofactors in Pantoea agglomerans: pyridoxal 5'-phosphate [Yamamoto 1996]
Specific activity in Pantoea agglomerans: 0.0039 µmol/min/mg (enzyme in cell extract) [Yamamoto 1996]
Names used in Pantoea agglomerans: DABA DC [Yamamoto 1996]; L-2,4-diaminobutyrate decarboxylase [Yamamoto 1996]

Protein in Serratia liquefaciens: studied in [Yamamoto 1996]
Natural substrates and products in Serratia liquefaciens: L-2,4-diaminobutanoate -> propane-1,3-diamine + CO2 [Yamamoto 1996]
Cofactors in Serratia liquefaciens: pyridoxal 5'-phosphate [Yamamoto 1996]
Specific activity in Serratia liquefaciens: 0.00392 µmol/min/mg (enzyme in cell extract) [Yamamoto 1996]
Names used in Serratia liquefaciens: DABA DC [Yamamoto 1996]; L-2,4-diaminobutyrate decarboxylase [Yamamoto 1996]

Protein in Vibrio alginolyticus ATCC 17749: ATCC17749 [Yamamoto 1986]
Natural substrates and products in Vibrio alginolyticus ATCC 17749: L-2,4-diaminobutanoate -> propane-1,3-diamine + CO2 [Yamamoto 1986]
Substrates and products in Vibrio alginolyticus ATCC 17749: DL-2,4-diaminobutanoate -> propane-1,3-diamine + CO2 [Yamamoto 1986]; L-2,4-diaminobutanoate -> propane-1,3-diamine + CO2 (stereospecific reaction, no activity with the D-isomer; product: product identification) [Yamamoto 1986]

Protein in Acinetobacter calcoaceticus ATCC 23055: N-terminal amino acid sequence; strain ATCC23055 [Yamamoto 1992]
Natural substrates and products in Acinetobacter calcoaceticus ATCC 23055: L-2,4-diaminobutanoate -> propane-1,3-diamine + CO2 [Yamamoto 1992]
Substrates and products in Acinetobacter calcoaceticus ATCC 23055: L-2,4-diaminobutanoate -> propane-1,3-diamine + CO2 (specific for) [Yamamoto 1992]; no activity with 4-N-acetyl-L-2,4-diaminobutanoate, L-2,3-diaminopropionate, L-ornithine, and L-lysine [Yamamoto 1992]

Protein in Klebsiella aerogenes NCTC 10006: studied in [Nakao 1990]
Natural substrates and products in Klebsiella aerogenes NCTC 10006: L-2,4-diaminobutanoate -> propane-1,3-diamine + CO2 (the enzyme is involved in polyamine biosynthesis) [Nakao 1990]
Substrates and products in Klebsiella aerogenes NCTC 10006: L-2,4-diaminobutanoate -> propane-1,3-diamine + CO2 [Nakao 1990]

Protein in Vibrio cholerae serotype O1 El Tor: El Tor strain [Lee 2009]
Substrates and products in Vibrio cholerae serotype O1 El Tor: L-2,4-diaminobutyrate -> ? + CO2 (DABA AT/DC fusion protein exhibits a preference for L-2,4-diaminobutyrate over L-ornithine by 1000fold) [Lee 2009]; L-ornithine -> 1,4-diaminobutane + CO2 (Kcat/Km is 1000fold lower than with L-2,4-diaminobutyrate) [Lee 2009]

Protein in Acinetobacter baumannii ATCC 19606: strain ATCC19606 [Yamamoto 1995, Ikai 1994]
Natural substrates and products in Acinetobacter baumannii ATCC 19606: L-2,4-diaminobutanoate -> propane-1,3-diamine + CO2 [Yamamoto 1995, Ikai 1994]

Protein in Serratia liquefaciens RM 2-Ia: studied in [Yamamoto 1996]
Natural substrates and products in Serratia liquefaciens RM 2-Ia: L-2,4-diaminobutanoate -> propane-1,3-diamine + CO2 [Yamamoto 1996]

Protein in Salinivibrio costicola NCMB701 / Vibrio anguillarum NCMB6: studied in [Yamamoto 1986]
Natural substrates and products in Salinivibrio costicola NCMB701 / Vibrio anguillarum NCMB6: L-2,4-diaminobutanoate -> propane-1,3-diamine + CO2 [Yamamoto 1986]

References:
[Ikai 1997] Ikai, H.; Yamamoto, S. Identification and analysis of a gene encoding L-2,4-diaminobutyrate:2-ketoglutarate 4-aminotransferase involved in the 1,3-diaminopropane production pathway in Acinetobacter baumannii (1997), J. Bacteriol., 179, 5118-5125.
[Ikai 1996] Ikai, H.; Yamamoto, S. Sequence analysis of the gene encoding a novel L-2,4-diaminobutyrate decarboxylase of Acinetobacter baumannii: similarity to the group II amino acid decarboxylases (1996), Arch. Microbiol., 166, 128-131.
[Yamamoto 1995] Yamamoto, S.; Ikai, H.; Uesugi, T.; Horie, A.; Hirai, Y. Occurrence and antigenic heterogeneity of L-2,4-diaminobutyrate decarboxylase in Acinetobacter species (1995), Biol. Pharm. Bull., 18, 454-456.
[Yamamoto 1996] Yamamoto, S.; Mutoh, N.; Ikai, H.; Nagasaka, M. Occurrence of a novel L-2,4-diaminobutyrate decarboxylase activity in some species of Enterobacteriaceae, and purification and characterization of the enzymes of Enterobacter aerogenes and Serratia marcescens (1996), Biol. Pharm. Bull., 19, 1298-1303.
[Yamamoto 2000] Yamamoto, S.; Mutoh, N.; Tsuzuki, D.; Ikai, H.; Nakao, H.; Shinoda, S.; Narimatsu, S.; Miyoshi, S.I. Cloning and characterization of the ddc homolog encoding L-2,4-diaminobutyrate decarboxylase in Enterobacter aerogenes (2000), Biol. Pharm. Bull., 23, 649-653.
[Yamamoto 1991] Yamamoto, S.; Tsuzaki, Y.; Kishi, R.; Nakao, H. Occurrence of L-2,4-diaminobutyrate decarboxylase activity in Acinetobacter (1991), Chem. Pharm. Bull., 39, 2451-2453.
[Ikai 1994] Ikai, H.; Yamamoto, S. Cloning and expression in Escherichia coli of the gene encoding a novel L-2,4-diaminobutyrate decarboxylase of Acinetobacter baumannii (1994), FEMS Microbiol. Lett., 124, 225-228.
[Yamamoto 1986] Yamamoto, S.; Suemoto, Y.; Seito, Y.; Nakao, H.; Shinoda, S. The presence of L-2,4-diaminobutyric acid decarboxylase activity in Vibrio species: a new biosynthetic pathway for 1,3-diaminopropane (1986), FEMS Microbiol. Lett., 35, 289-293.
[Nakao 1990] Nakao, H.; Takeuchi, K.; Shinoda, S.; Yamamoto, S. L-2,4,-Diaminobutyric acid decarboxylase activity responsible for the formation of 1,3-diaminopropane in Enterobacter aerogenes (1990), FEMS Microbiol. Lett., 70, 61-66.
[Nakao 1989] Nakao, H.; Ishii, M.; Shinoda, S.; Yamamoto, S. Purification and some properties of a novel L-2,4-diaminobutyric acid decarboxylase from Vibrio alginolyticus (1989), J. Gen. Microbiol., 135, 345-351.
[Yamamoto 1992] Yamamoto, S.; Tsuzaki, Y.; Tougou, K.; Shinoda, S. Purification and characterization of L-2,4-diaminobutyrate decarboxylase from Acinetobacter calcoaceticus (1992), J. Gen. Microbiol., 138, 1461-1465.
[Lee 2009] Lee, J.; Sperandio, V.; Frantz, D.E.; Longgood, J.; Camilli, A.; Phillips, M.A.; Michael, A.J. An alternative polyamine biosynthetic pathway is widespread in bacteria and essential for biofilm formation in Vibrio cholerae (2009), J. Biol. Chem., 284, 9899-9907.
[Burrell 2012] Burrell, M.; Hanfrey, C.C.; Kinch, L.N.; Elliott, K.A.; Michael, A.J. Evolution of a novel lysine decarboxylase in siderophore biosynthesis (2012), Mol. Microbiol., 86, 485-499.